An enzyme

[Reaction]
- (R)-pantoate + NADP+ = 2-dehydropantoate + NADPH + H+

[Reactions in KEGG]
- (R)-Pantoate + NADP+ <=> 2-Dehydropantoate + NADPH + H+ (R02472)

[Substrates]
- (R)-pantoate; NADP+

[Products]
- 2-dehydropantoate; NADPH; H+

[Pathways]
- Pantothenate and CoA biosynthesis (map00770)
- Metabolic pathways (map01100)
- Biosynthesis of secondary metabolites (map01110)

Name of this enzyme: 2-dehydropantoate 2-reductase
EC 1.1.1.169
Class: Oxidoreductases > Acting on the CH-OH group of donors > With NAD+ or NADP+ as acceptor
Systematic name: (R)-pantoate:NADP+ 2-oxidoreductase
Also called: 2-oxopantoate reductase; 2-ketopantoate reductase; 2-ketopantoic acid reductase; ketopantoate reductase; ketopantoic acid reductase

[Orthologs]
- 2-dehydropantoate 2-reductase (panG, K24263)
- 2-dehydropantoate 2-reductase (panE, apbA, K00077): budding yeast PAN5; E. coli panE

[History]
- EC 1.1.1.169 created 1976

[References]
- King HL Jr et al. Ketopantoyl lactone and ketopantoic acid reductases. Characterization of the reactions and purification of two forms of ketopantoyl lactone reductase. J Biol Chem 249:4689-95 (1974) PMID:4603075
